Proposed regulatory pathway involving ToxR, RsmA and PvdS controlling P. aeruginosa swarming and biofilm formation
ToxR is a c-di-GMP binding protein that modulates surface-associated behaviour in Pseudomonas aeruginosa. Jean-Frédéric Dubern, et al. NPJ Biofilms Microbiomes. 2022;8:64. PMC9388670, F8

Elements acting positively or negatively are represented by arrowheads and bars, respectively.
